Organism: Pelotomaculum thermopropionicum (strain DSM 13744 / JCM 10971 / SI)

Member: D-alanine--D-alanine ligase, gene ddl (PTH_1390), UniProt A5D2F9, EC 6.3.2.4
  2 D-alanine + ATP = D-alanyl-D-alanine + ADP + phosphate + H(+) [RHEA:11224]
  Cofactors: Mg(2+), Mn(2+)
  Location: Cytoplasm
  Function: Cell wall formation.
  Evidence for the pathway: by sequence model
Member: Phospho-N-acetylmuramoyl-pentapeptide-transferase, gene mraY (PTH_1864), UniProt A5D148, EC 2.7.8.13
  UDP-N-acetyl-alpha-D-muramoyl-L-alanyl-gamma-D-glutamyl-meso-2,6-diaminopimeloyl-D-alanyl-D-alanine + di-trans,octa-cis-undecaprenyl phosphate = di-trans,octa-cis-undecaprenyl diphospho-N-acetyl-alpha-D-muramoyl-L-alanyl-D-glutamyl-meso-2,6-diaminopimeloyl-D-alanyl-D-alanine + UMP [RHEA:28386]
  Cofactors: Mg(2+)
  Location: Cell membrane; Multi-pass membrane protein
  Evidence for the pathway: by sequence model
Member: UDP-N-acetylenolpyruvoylglucosamine reductase, gene murB (PTH_1859), UniProt A5D143, EC 1.3.1.98
  UDP-N-acetyl-alpha-D-muramate + NADP(+) = UDP-N-acetyl-3-O-(1-carboxyvinyl)-alpha-D-glucosamine + NADPH + H(+) [RHEA:12248]
  Cofactors: FAD
  Location: Cytoplasm
  Function: Cell wall formation.
  Evidence for the pathway: by sequence model
Member: UDP-N-acetylmuramate--L-alanine ligase, gene murC (PTH_1860), UniProt A5D144, EC 6.3.2.8
  UDP-N-acetyl-alpha-D-muramate + L-alanine + ATP = UDP-N-acetyl-alpha-D-muramoyl-L-alanine + ADP + phosphate + H(+) [RHEA:23372]
  Location: Cytoplasm
  Function: Cell wall formation.
  Evidence for the pathway: by sequence model
Member: UDP-N-acetylmuramoylalanine--D-glutamate ligase, gene murD (PTH_1863), UniProt A5D147, EC 6.3.2.9
  UDP-N-acetyl-alpha-D-muramoyl-L-alanine + D-glutamate + ATP = UDP-N-acetyl-alpha-D-muramoyl-L-alanyl-D-glutamate + ADP + phosphate + H(+) [RHEA:16429]
  Location: Cytoplasm
  Function: Cell wall formation. Catalyzes the addition of glutamate to the nucleotide precursor UDP-N-acetylmuramoyl-L-alanine (UMA).
  Evidence for the pathway: by sequence model
Member: UDP-N-acetylglucosamine--N-acetylmuramyl-(pentapeptide) pyrophosphoryl-undecaprenol N-acetylglucosamine transferase, gene murG (PTH_1861), UniProt A5D145, EC 2.4.1.227
  di-trans,octa-cis-undecaprenyl diphospho-N-acetyl-alpha-D-muramoyl-L-alanyl-D-glutamyl-meso-2,6-diaminopimeloyl-D-alanyl-D-alanine + UDP-N-acetyl-alpha-D-glucosamine = di-trans,octa-cis-undecaprenyl diphospho-[N-acetyl-alpha-D-glucosaminyl-(1->4)]-N-acetyl-alpha-D-muramoyl-L-alanyl-D-glutamyl-meso-2,6-diaminopimeloyl-D-alanyl-D-alanine + UDP + H(+) [RHEA:31227]
  Location: Cell membrane; Peripheral membrane protein; Cytoplasmic side
  Function: Cell wall formation. Catalyzes the transfer of a GlcNAc subunit on undecaprenyl-pyrophosphoryl-MurNAc-pentapeptide (lipid intermediate I) to form undecaprenyl-pyrophosphoryl-MurNAc-(pentapeptide)GlcNAc (lipid intermediate II).
  Evidence for the pathway: by sequence model

Pathway: peptidoglycan biosynthesis (cell wall biogenesis) in Pelotomaculum thermopropionicum (strain DSM 13744 / JCM 10971 / SI).
